MNXR115117: uridine diphosphoacetylglucosamine-oligosaccharide acetylglucosaminyltransferase

Reaction: UDP (MNXM1102128) + O-mannopyranosyl-alpha-1,3-O-mannopyranosyl-alpha-1,3-(O-mannopyranosyl-alpha-1,6)-[N-acetylglucosamine-beta-1,4-O-mannopyranosyl-alpha-1,6]-O-mannopyranosyl-beta-1,4-N-acetyl-D-glucosamine (MNXM16883) + H(+) (MNXM1) = UDP-N-acetyl-alpha-D-glucosamine (MNXM1104529) + O-mannopyranosyl-alpha-1,3-[O-mannopyranosyl-alpha-1,3-(O-mannopyranosyl-alpha-1,6)-O-mannopyranosyl-alpha-1,6]-O-mannopyranosyl-beta-1,4-N-acetyl-D-glucosamine (MNXM20035)
Mass and charge balanced.
Compounds:
- UDP (MNXM1102128; chebi:58223), C9H11N2O12P2, charge -3, SMILES O=C1C=CN([C@@H]2O[C@H](COP(=O)([O-])OP(=O)([O-])[O-])[C@@H](O)[C@H]2O)C(=O)N1
- O-mannopyranosyl-alpha-1,3-O-mannopyranosyl-alpha-1,3-(O-mannopyranosyl-alpha-1,6)-[N-acetylglucosamine-beta-1,4-O-mannopyranosyl-alpha-1,6]-O-mannopyranosyl-beta-1,4-N-acetyl-D-glucosamine (MNXM16883; metacycM:CPD-13941), C46H78N2O36, charge 0, SMILES CC(=O)NC1[C@@H](O)[C@H](O[C@@H]2O[C@H](CO[C@H]3O[C@H](CO[C@H]4O[C@H](CO)C(O[C@@H]5O[C@H](CO)[C@@H](O)[C@H](O)[C@@H]5O)[C@H](O)[C@H]4NC(C)=O)[C@@H](O)[C@H](O)[C@@H]3O)C(O)[C@H](O[C@H]3O[C@H](CO)[C@@H](O)[C@H](O[C@H]4O[C@H](CO)[C@@H](O)[C@H](O)[C@@H]4O)[C@@H]3O)[C@@H]2O)[C@@H](CO)O[C@@H]1O
- H(+) (MNXM1; mnx:PROTON), H, charge 1, SMILES [H+]
- UDP-N-acetyl-alpha-D-glucosamine (MNXM1104529; chebi:57705), C17H25N3O17P2, charge -2, SMILES CC(=O)N[C@H]1[C@@H](OP(=O)([O-])OP(=O)([O-])OC[C@H]2O[C@@H](N3C=CC(=O)NC3=O)[C@H](O)[C@@H]2O)O[C@H](CO)[C@@H](O)[C@@H]1O
- O-mannopyranosyl-alpha-1,3-[O-mannopyranosyl-alpha-1,3-(O-mannopyranosyl-alpha-1,6)-O-mannopyranosyl-alpha-1,6]-O-mannopyranosyl-beta-1,4-N-acetyl-D-glucosamine (MNXM20035; metacycM:O-mannopyranosyl-alpha-13-O-mannopyranos), C38H65NO31, charge 0, SMILES CC(=O)N[C@H]1[C@@H](OC[C@H]2O[C@H](OC[C@H]3O[C@@H](O)[C@@H](O)[C@@H](O[C@H]4O[C@H](CO)[C@@H](O)[C@H](O[C@H]5O[C@H](CO)[C@@H](O)[C@H](O)[C@@H]5O)[C@@H]4O)C3O)[C@@H](O)[C@@H](O)[C@@H]2O)O[C@H](CO)C(O[C@@H]2O[C@H](CO)[C@@H](O)[C@H](O)[C@@H]2O)[C@@H]1O
EC numbers: 2.4.1.197 (high-mannose-oligosaccharide beta-1,4-N-acetylglucosaminyltransferase)

The same reaction in each source database:
- MetaCyc 2.4.1.197-RXN: UDP-N-acetyl-alpha-D-glucosamine + O-mannopyranosyl-alpha-1,3-[O-mannopyranosyl-alpha-1,3-(O-mannopyranosyl-alpha-1,6)-O-mannopyranosyl-alpha-1,6]-O-mannopyranosyl-beta-1,4-N-acetyl-D-glucosamine = UDP + O-mannopyranosyl-alpha-1,3-O-mannopyranosyl-alpha-1,3-(O-mannopyranosyl-alpha-1,6)-[N-acetylglucosamine-beta-1,4-O-mannopyranosyl-alpha-1,6]-O-mannopyranosyl-beta-1,4-N-acetyl-D-glucosamine + H+
- ModelSEED rxn17555 (uridine diphosphoacetylglucosamine-oligosaccharide acetylglucosaminyltransferase; 2.4.1.197-RXN.c; UDP-GlcNAc:oligosaccharide beta-N-acetylglucosaminyltransferase; UDP-N-acetyl-D-glucosamine:high-mannose-oligosaccharide 4-beta-N-acetylglucosaminyltransferase; UDP-N-acetyl-D-glucosamine:high-mannose-oligosaccharide beta-1,4-N-acetylglucosaminyltransferase; acetylglucosamine-oligosaccharide acetylglucosaminyltransferase; high-mannose-oligosaccharide beta-1,4-N-acetylglucosaminyltransferase): UDP-N-acetylglucosamine + O-mannopyranosyl-alpha-13-O-mannopyranos = UDP + CPD-13941
